Organism: Homo sapiens

Causal relations, from stimulus to outcome:
CYP17A1 (Steroid 17-alpha-hydroxylase/17,20 lyase) up-regulates the quantity of androst-4-ene-3,17-dione (small molecule) by chemical modification.
  Evidence (PMID 17192295; Homo sapiens, testis, zona fasciculata, zona reticulata): THE MICROSOMAL ENZYME P450c17 catalyzes two reactions: the 17α-hydroxylation of progesterone and pregnenolone and the subsequent cleavage of the C17–20 carbon bond to produce dehydroepiandrosterone (DHEA) and androstenedione. Whereas only 17α-hydroxylase activity is necessary for the production of corticosteroids, both activities of P450c17 are required to synthesize sex hormones.

CYP17A1 up-regulates the quantity of 17alpha-hydroxypregnenolone (small molecule) by chemical modification.
  Evidence (PMID 17192295; Homo sapiens, testis, zona glomerulosa, zona fasciculata): THE MICROSOMAL ENZYME P450c17 catalyzes two reactions: the 17α-hydroxylation of progesterone and pregnenolone and the subsequent cleavage of the C17–20 carbon bond to produce dehydroepiandrosterone (DHEA) and androstenedione. Whereas only 17α-hydroxylase activity is necessary for the production of corticosteroids, both activities of P450c17 are required to synthesize sex hormones.

CYP17A1 up-regulates the quantity of 17alpha-hydroxyprogesterone (small molecule) by chemical modification.
  Evidence (PMID 17192295; Homo sapiens, testis, zona glomerulosa, zona fasciculata): THE MICROSOMAL ENZYME P450c17 catalyzes two reactions: the 17α-hydroxylation of progesterone and pregnenolone and the subsequent cleavage of the C17–20 carbon bond to produce dehydroepiandrosterone (DHEA) and androstenedione. Whereas only 17α-hydroxylase activity is necessary for the production of corticosteroids, both activities of P450c17 are required to synthesize sex hormones.

CYP17A1 up-regulates the quantity of dehydroepiandrosterone (chemical) by chemical modification.
  Evidence (PMID 17192295; Homo sapiens, testis, zona fasciculata, zona reticulata): THE MICROSOMAL ENZYME P450c17 catalyzes two reactions: the 17α-hydroxylation of progesterone and pregnenolone and the subsequent cleavage of the C17–20 carbon bond to produce dehydroepiandrosterone (DHEA) and androstenedione. Whereas only 17α-hydroxylase activity is necessary for the production of corticosteroids, both activities of P450c17 are required to synthesize sex hormones.

CYP11A1 (Cholesterol side-chain cleavage enzyme, mitochondrial) up-regulates the quantity of pregnenolone (small molecule) by chemical modification.
  Evidence (PMID 33117906; Homo sapiens, zona glomerulosa): The steroidogenic acute regulatory protein (StAR) assists in the transport of cholesterol from the cytosol to the inner mitochondria membrane to be converted into pregnenolone using the P450 side-chain cleavage (P450scc) enzyme.

CYP21A2 (Steroid 21-hydroxylase) up-regulates the quantity of 11-deoxycorticosterone (small molecule) by chemical modification.
  Evidence (PMID 25855791; Homo sapiens, zona glomerulosa): Cytochrome P450 (P450)4 21A2 is the major steroid 21-hydroxylase, which catalyzes the 21-hydroxylation of progesterone and 17alpha-hydroxyprogesterone (17alpha-OH-progesterone) to form 11-deoxycorticosterone and 11-deoxycortisol, respectively

CYP21A2 up-regulates the quantity of 17alpha-hydroxyprogesterone (small molecule) by chemical modification.
  Evidence (PMID 25855791; Homo sapiens, zona fasciculata): Cytochrome P450 (P450)4 21A2 is the major steroid 21-hydroxylase, which catalyzes the 21-hydroxylation of progesterone and 17alpha-hydroxyprogesterone (17alpha-OH-progesterone) to form 11-deoxycorticosterone and 11-deoxycortisol, respectively

CYP19A1 (Aromatase) up-regulates the quantity of 17beta-estradiol (small molecule) by chemical modification.
  Evidence (PMID 27702664; Homo sapiens, ovary): The cytochrome P450 aromatase is involved in the last step of sex hormones biosynthesis by converting androgens into estrogens.  Human aromatase (CYP19A1) is a membrane-bound class II cytochrome P450 that converts androgens into estrogens [1], [2], [3], [4]. Specifically, the enzyme is involved sex hormones biosynthesis where it is responsible for the conversion of androstenedione, testosterone and 16alpha-hydroxytestosterone into estrone, estradiol and estriol, respectively

CYP19A1 up-regulates the quantity of estrone (small molecule) by chemical modification.
  Evidence (PMID 27702664; Homo sapiens, ovary): The cytochrome P450 aromatase is involved in the last step of sex hormones biosynthesis by converting androgens into estrogens.  Human aromatase (CYP19A1) is a membrane-bound class II cytochrome P450 that converts androgens into estrogens [1], [2], [3], [4]. Specifically, the enzyme is involved sex hormones biosynthesis where it is responsible for the conversion of androstenedione, testosterone and 16alpha-hydroxytestosterone into estrone, estradiol and estriol, respectively

HSD3B1 (3 beta-hydroxysteroid dehydrogenase/Delta 5-->4-isomerase type 1) up-regulates the quantity of androst-4-ene-3,17-dione (small molecule) by chemical modification.
  Evidence (PMID 2139411; Homo sapiens, zona reticulata): The isolation, cloning, and expression of a cDNA insert complementary to mRNA encoding human 3 beta-hydroxysteroid dehydrogenase/delta 5----4isomerase is reported.  The expressed protein was similar in size to human placental microsomal 3 beta-hydroxysteroid dehydrogenase/delta 5----4isomerase, as detected by immunoblot analysis, and catalyzed the conversion of 17 alpha-hydroxypregnenolone to 17 alpha-hydroxyprogesterone, pregnenolone to progesterone, and dehydroepiandrosterone to androstenedione.

HSD3B1 up-regulates the quantity of progesterone (small molecule) by chemical modification.
  Evidence (PMID 2243100; Homo sapiens, zona glomerulosa): Three beta-hydroxysteroid dehydrogenase/delta 5-delta 4-isomerase (3 beta-HSD) catalyze the oxidative conversion of delta 5-3 beta-hydroxysteroids to the delta 4-3-keto configuration and is therefore essential for the biosynthesis of all classes of hormonal steroids, namely progesterone, glucocorticoids, mineralocorticoids, androgens, and estrogens.

HSD3B1 up-regulates the quantity of testosterone (small molecule) by chemical modification.
  Evidence (PMID 1537836; Rattus norvegicus, gonad, zona reticulata): We have recently characterized two types of rat 3 beta-hydroxysteroid dehydrogenase/delta 5-delta 4 isomerase (3 beta-HSD) isoenzymes expressed in adrenals and gonads.   However, in the presence of NADH, type III isoenzyme, in common with the type I isoform, converts 5 alpha-androstane-3,17-dione (A-dione) and 5 alpha-dihydrotestosterone (DHT) to the corresponding 3 beta-hydroxysteroids.

HSD3B1 up-regulates the quantity of 17alpha-hydroxyprogesterone (small molecule) by chemical modification.
  Evidence (PMID 2139411; Homo sapiens, zona fasciculata): The isolation, cloning, and expression of a cDNA insert complementary to mRNA encoding human 3 beta-hydroxysteroid dehydrogenase/delta 5----4isomerase is reported.  The expressed protein was similar in size to human placental microsomal 3 beta-hydroxysteroid dehydrogenase/delta 5----4isomerase, as detected by immunoblot analysis, and catalyzed the conversion of 17 alpha-hydroxypregnenolone to 17 alpha-hydroxyprogesterone, pregnenolone to progesterone, and dehydroepiandrosterone to androstenedione.

CYP11B1 (Cytochrome P450 11B1, mitochondrial) up-regulates the quantity of cortisol (small molecule) by chemical modification.
  Evidence (PMID 9814482; Homo sapiens, zona fasciculata): Recombinant CYP11B genes encode enzymes that can catalyze conversion of 11-deoxycortisol to cortisol, 18-hydroxycortisol, and 18-oxocortisol.

CYP11B1 up-regulates the quantity of corticosterone (small molecule) by chemical modification.
  Evidence (PMID 33117906; Homo sapiens, zona glomerulosa): The zona glomerulosa lacks the 17alpha-hydroxylase enzyme, committing pregnenolone to the exclusive production of aldosterone. In the adrenal steroidogenic pathway, 21-hydroxylase (P450c21) catalyzes the conversion of 17-hydroxyprogesterone (17OHP) to 11-deoxycortisol to form cortisol and the conversion of progesterone to 11-deoxycorticosterone to form aldosterone

CYP11B2 (Cytochrome P450 11B2, mitochondrial) up-regulates the quantity of 18-hydroxycorticosterone (small molecule) by chemical modification.
  Evidence (PMID 33117906; Homo sapiens, zona glomerulosa): The zona glomerulosa lacks the 17alpha-hydroxylase enzyme, committing pregnenolone to the exclusive production of aldosterone. In the adrenal steroidogenic pathway, 21-hydroxylase (P450c21) catalyzes the conversion of 17-hydroxyprogesterone (17OHP) to 11-deoxycortisol to form cortisol and the conversion of progesterone to 11-deoxycorticosterone to form aldosterone

CYP11B2 up-regulates the quantity of aldosterone (small molecule) by chemical modification.
  Evidence (PMID 33117906; Homo sapiens, zona glomerulosa): The zona glomerulosa lacks the 17alpha-hydroxylase enzyme, committing pregnenolone to the exclusive production of aldosterone. In the adrenal steroidogenic pathway, 21-hydroxylase (P450c21) catalyzes the conversion of 17-hydroxyprogesterone (17OHP) to 11-deoxycortisol to form cortisol and the conversion of progesterone to 11-deoxycorticosterone to form aldosterone

CYP11B2 up-regulates the quantity of corticosterone (small molecule) by chemical modification.
  Evidence (PMID 33117906; Homo sapiens, zona glomerulosa): The zona glomerulosa lacks the 17alpha-hydroxylase enzyme, committing pregnenolone to the exclusive production of aldosterone. In the adrenal steroidogenic pathway, 21-hydroxylase (P450c21) catalyzes the conversion of 17-hydroxyprogesterone (17OHP) to 11-deoxycortisol to form cortisol and the conversion of progesterone to 11-deoxycorticosterone to form aldosterone

CYP11B2 up-regulates the quantity of cortisol (small molecule) by chemical modification.
  Evidence (PMID 9814482; Homo sapiens, zona fasciculata): Recombinant CYP11B genes encode enzymes that can catalyze conversion of 11-deoxycortisol to cortisol, 18-hydroxycortisol, and 18-oxocortisol.

HSD3B2 (3 beta-hydroxysteroid dehydrogenase/Delta 5-->4-isomerase type 2) up-regulates the quantity of progesterone (small molecule) by chemical modification.
  Evidence (PMID 2243100; Homo sapiens, zona glomerulosa): Three beta-hydroxysteroid dehydrogenase/delta 5-delta 4-isomerase (3 beta-HSD) catalyze the oxidative conversion of delta 5-3 beta-hydroxysteroids to the delta 4-3-keto configuration and is therefore essential for the biosynthesis of all classes of hormonal steroids, namely progesterone, glucocorticoids, mineralocorticoids, androgens, and estrogens.

STAR (Steroidogenic acute regulatory protein, mitochondrial) up-regulates the quantity of cholesterol (small molecule) by relocalization.
  Evidence (PMID 17579211): StAR transfers cholesterol from the outer to the inner mitochondrial membranes, where the enzyme complex of cholesterol side chain cleavage cytochrome P450 (P450scc) converts it to the first steroid, pregnenolone

HSD17B11 (Estradiol 17-beta-dehydrogenase 11) up-regulates the quantity of estrone (small molecule) by chemical modification.
  Evidence (PMID 16166196; Homo sapiens, zona reticulata): A novel 17beta-hydroxysteroid dehydrogenase (17beta-HSD) chronologically named type 12 17beta-HSD (17beta-HSD12), that transforms estrone (E1) into estradiol (E2) was identified by sequence similarity with type 3 17beta-HSD (17beta-HSD3) that catalyzes the formation of testosterone from androstenedione in the testis.

HSD17B11 up-regulates the quantity of androst-5-ene-3beta,17beta-diol (small molecule) by chemical modification.
  Evidence (PMID 30943210; Homo sapiens, testis): Testicular 17betaHSD3 converts DHEA to androstenediol and androstenedione to testosterone

HSD17B11 up-regulates the quantity of testosterone (small molecule) by chemical modification.
  Evidence (PMID 16166196; Homo sapiens, zona reticulata): A novel 17beta-hydroxysteroid dehydrogenase (17beta-HSD) chronologically named type 12 17beta-HSD (17beta-HSD12), that transforms estrone (E1) into estradiol (E2) was identified by sequence similarity with type 3 17beta-HSD (17beta-HSD3) that catalyzes the formation of testosterone from androstenedione in the testis.

HSD17B11 up-regulates the quantity of 17beta-estradiol (small molecule) by chemical modification.
  Evidence (PMID 16166196; Homo sapiens, zona reticulata): A novel 17beta-hydroxysteroid dehydrogenase (17beta-HSD) chronologically named type 12 17beta-HSD (17beta-HSD12), that transforms estrone (E1) into estradiol (E2) was identified by sequence similarity with type 3 17beta-HSD (17beta-HSD3) that catalyzes the formation of testosterone from androstenedione in the testis.

cholesterol (small molecule) up-regulates the quantity of pregnenolone (small molecule) as its precursor.
  Evidence (PMID 33117906; Homo sapiens, zona glomerulosa): The steroidogenic acute regulatory protein (StAR) assists in the transport of cholesterol from the cytosol to the inner mitochondria membrane to be converted into pregnenolone using the P450 side-chain cleavage (P450scc) enzyme.

androst-4-ene-3,17-dione (small molecule) up-regulates the quantity of estrone (small molecule) as its precursor.
  Evidence (PMID 27702664; Homo sapiens, ovary): The cytochrome P450 aromatase is involved in the last step of sex hormones biosynthesis by converting androgens into estrogens.  Human aromatase (CYP19A1) is a membrane-bound class II cytochrome P450 that converts androgens into estrogens [1], [2], [3], [4]. Specifically, the enzyme is involved sex hormones biosynthesis where it is responsible for the conversion of androstenedione, testosterone and 16alpha-hydroxytestosterone into estrone, estradiol and estriol, respectively

androst-4-ene-3,17-dione (small molecule) up-regulates the quantity of testosterone (small molecule) as its precursor.
  Evidence (PMID 16166196; Homo sapiens, testis): A novel 17beta-hydroxysteroid dehydrogenase (17beta-HSD) chronologically named type 12 17beta-HSD (17beta-HSD12), that transforms estrone (E1) into estradiol (E2) was identified by sequence similarity with type 3 17beta-HSD (17beta-HSD3) that catalyzes the formation of testosterone from androstenedione in the testis.

17beta-estradiol (small molecule) up-regulates the quantity of estrone (small molecule) as its precursor.
  Evidence (PMID 16166196; Homo sapiens, zona reticulata): A novel 17beta-hydroxysteroid dehydrogenase (17beta-HSD) chronologically named type 12 17beta-HSD (17beta-HSD12), that transforms estrone (E1) into estradiol (E2) was identified by sequence similarity with type 3 17beta-HSD (17beta-HSD3) that catalyzes the formation of testosterone from androstenedione in the testis.

18-hydroxycorticosterone (small molecule) up-regulates the quantity of aldosterone (small molecule) as its precursor.
  Evidence (PMID 33117906; Homo sapiens, zona glomerulosa): The zona glomerulosa lacks the 17alpha-hydroxylase enzyme, committing pregnenolone to the exclusive production of aldosterone. In the adrenal steroidogenic pathway, 21-hydroxylase (P450c21) catalyzes the conversion of 17-hydroxyprogesterone (17OHP) to 11-deoxycortisol to form cortisol and the conversion of progesterone to 11-deoxycorticosterone to form aldosterone

pregnenolone (small molecule) up-regulates the quantity of progesterone (small molecule) as its precursor.
  Evidence (PMID 2243100; Homo sapiens, zona glomerulosa): Three beta-hydroxysteroid dehydrogenase/delta 5-delta 4-isomerase (3 beta-HSD) catalyze the oxidative conversion of delta 5-3 beta-hydroxysteroids to the delta 4-3-keto configuration and is therefore essential for the biosynthesis of all classes of hormonal steroids, namely progesterone, glucocorticoids, mineralocorticoids, androgens, and estrogens.

pregnenolone (small molecule) up-regulates the quantity of 17alpha-hydroxypregnenolone (small molecule) as its precursor.
  Evidence (PMID 17192295; Homo sapiens, testis, zona glomerulosa, zona fasciculata): THE MICROSOMAL ENZYME P450c17 catalyzes two reactions: the 17α-hydroxylation of progesterone and pregnenolone and the subsequent cleavage of the C17–20 carbon bond to produce dehydroepiandrosterone (DHEA) and androstenedione. Whereas only 17α-hydroxylase activity is necessary for the production of corticosteroids, both activities of P450c17 are required to synthesize sex hormones.

corticosterone (small molecule) up-regulates the quantity of 18-hydroxycorticosterone (small molecule) as its precursor.
  Evidence (PMID 33117906; Homo sapiens, zona glomerulosa): The zona glomerulosa lacks the 17alpha-hydroxylase enzyme, committing pregnenolone to the exclusive production of aldosterone. In the adrenal steroidogenic pathway, 21-hydroxylase (P450c21) catalyzes the conversion of 17-hydroxyprogesterone (17OHP) to 11-deoxycortisol to form cortisol and the conversion of progesterone to 11-deoxycorticosterone to form aldosterone

11-deoxycorticosterone (small molecule) up-regulates the quantity of corticosterone (small molecule) as its precursor.
  Evidence (PMID 33117906; Homo sapiens, zona glomerulosa): The zona glomerulosa lacks the 17alpha-hydroxylase enzyme, committing pregnenolone to the exclusive production of aldosterone. In the adrenal steroidogenic pathway, 21-hydroxylase (P450c21) catalyzes the conversion of 17-hydroxyprogesterone (17OHP) to 11-deoxycortisol to form cortisol and the conversion of progesterone to 11-deoxycorticosterone to form aldosterone

progesterone (small molecule) up-regulates the quantity of 17alpha-hydroxyprogesterone (small molecule) as its precursor.
  Evidence (PMID 17192295; Homo sapiens, testis, zona glomerulosa, zona fasciculata): THE MICROSOMAL ENZYME P450c17 catalyzes two reactions: the 17α-hydroxylation of progesterone and pregnenolone and the subsequent cleavage of the C17–20 carbon bond to produce dehydroepiandrosterone (DHEA) and androstenedione. Whereas only 17α-hydroxylase activity is necessary for the production of corticosteroids, both activities of P450c17 are required to synthesize sex hormones.

progesterone (small molecule) up-regulates the quantity of 11-deoxycorticosterone (small molecule) as its precursor.
  Evidence (PMID 25855791; Homo sapiens, zona glomerulosa): Cytochrome P450 (P450)4 21A2 is the major steroid 21-hydroxylase, which catalyzes the 21-hydroxylation of progesterone and 17alpha-hydroxyprogesterone (17alpha-OH-progesterone) to form 11-deoxycorticosterone and 11-deoxycortisol, respectively

17alpha-hydroxyprogesterone (small molecule) up-regulates the quantity of androst-4-ene-3,17-dione (small molecule) as its precursor.
  Evidence (PMID 17192295; Homo sapiens, testis, zona fasciculata, zona reticulata): THE MICROSOMAL ENZYME P450c17 catalyzes two reactions: the 17α-hydroxylation of progesterone and pregnenolone and the subsequent cleavage of the C17–20 carbon bond to produce dehydroepiandrosterone (DHEA) and androstenedione. Whereas only 17α-hydroxylase activity is necessary for the production of corticosteroids, both activities of P450c17 are required to synthesize sex hormones.

17alpha-hydroxyprogesterone (small molecule) up-regulates the quantity of 11-deoxycortisol (small molecule) as its precursor.
  Evidence (PMID 25855791; Homo sapiens, zona fasciculata): Cytochrome P450 (P450)4 21A2 is the major steroid 21-hydroxylase, which catalyzes the 21-hydroxylation of progesterone and 17alpha-hydroxyprogesterone (17alpha-OH-progesterone) to form 11-deoxycorticosterone and 11-deoxycortisol, respectively

estrone (small molecule) up-regulates the quantity of 17beta-estradiol (small molecule) as its precursor.
  Evidence (PMID 16166196; Homo sapiens, zona reticulata): A novel 17beta-hydroxysteroid dehydrogenase (17beta-HSD) chronologically named type 12 17beta-HSD (17beta-HSD12), that transforms estrone (E1) into estradiol (E2) was identified by sequence similarity with type 3 17beta-HSD (17beta-HSD3) that catalyzes the formation of testosterone from androstenedione in the testis.

testosterone (small molecule) up-regulates the quantity of 17beta-estradiol (small molecule) as its precursor.
  Evidence (PMID 27702664; Homo sapiens, ovary): The cytochrome P450 aromatase is involved in the last step of sex hormones biosynthesis by converting androgens into estrogens.  Human aromatase (CYP19A1) is a membrane-bound class II cytochrome P450 that converts androgens into estrogens [1], [2], [3], [4]. Specifically, the enzyme is involved sex hormones biosynthesis where it is responsible for the conversion of androstenedione, testosterone and 16alpha-hydroxytestosterone into estrone, estradiol and estriol, respectively

androst-5-ene-3beta,17beta-diol (small molecule) up-regulates the quantity of testosterone (small molecule) as its precursor.
  Evidence (PMID 1537836; Rattus norvegicus, gonad, zona reticulata): We have recently characterized two types of rat 3 beta-hydroxysteroid dehydrogenase/delta 5-delta 4 isomerase (3 beta-HSD) isoenzymes expressed in adrenals and gonads.   However, in the presence of NADH, type III isoenzyme, in common with the type I isoform, converts 5 alpha-androstane-3,17-dione (A-dione) and 5 alpha-dihydrotestosterone (DHT) to the corresponding 3 beta-hydroxysteroids.

dehydroepiandrosterone (chemical) up-regulates the quantity of androst-5-ene-3beta,17beta-diol (small molecule) as its precursor.
  Evidence (PMID 30943210; Homo sapiens, testis): Testicular 17betaHSD3 converts DHEA to androstenediol and androstenedione to testosterone

dehydroepiandrosterone (chemical) up-regulates the quantity of androst-4-ene-3,17-dione (small molecule) as its precursor.
  Evidence (PMID 2139411; Homo sapiens, zona reticulata): The isolation, cloning, and expression of a cDNA insert complementary to mRNA encoding human 3 beta-hydroxysteroid dehydrogenase/delta 5----4isomerase is reported.  The expressed protein was similar in size to human placental microsomal 3 beta-hydroxysteroid dehydrogenase/delta 5----4isomerase, as detected by immunoblot analysis, and catalyzed the conversion of 17 alpha-hydroxypregnenolone to 17 alpha-hydroxyprogesterone, pregnenolone to progesterone, and dehydroepiandrosterone to androstenedione.

17alpha-hydroxypregnenolone (small molecule) up-regulates the quantity of dehydroepiandrosterone (chemical) as its precursor.
  Evidence (PMID 17192295; Homo sapiens, testis, zona fasciculata, zona reticulata): THE MICROSOMAL ENZYME P450c17 catalyzes two reactions: the 17α-hydroxylation of progesterone and pregnenolone and the subsequent cleavage of the C17–20 carbon bond to produce dehydroepiandrosterone (DHEA) and androstenedione. Whereas only 17α-hydroxylase activity is necessary for the production of corticosteroids, both activities of P450c17 are required to synthesize sex hormones.

17alpha-hydroxypregnenolone (small molecule) up-regulates the quantity of 17alpha-hydroxyprogesterone (small molecule) as its precursor.
  Evidence (PMID 2139411; Homo sapiens, zona fasciculata): The isolation, cloning, and expression of a cDNA insert complementary to mRNA encoding human 3 beta-hydroxysteroid dehydrogenase/delta 5----4isomerase is reported.  The expressed protein was similar in size to human placental microsomal 3 beta-hydroxysteroid dehydrogenase/delta 5----4isomerase, as detected by immunoblot analysis, and catalyzed the conversion of 17 alpha-hydroxypregnenolone to 17 alpha-hydroxyprogesterone, pregnenolone to progesterone, and dehydroepiandrosterone to androstenedione.

11-deoxycortisol (small molecule) up-regulates the quantity of cortisol (small molecule) as its precursor.
  Evidence (PMID 9814482; Homo sapiens, zona fasciculata): Recombinant CYP11B genes encode enzymes that can catalyze conversion of 11-deoxycortisol to cortisol, 18-hydroxycortisol, and 18-oxocortisol.

Genes: CYP11A1, CYP11B1, CYP11B2, CYP17A1, CYP19A1, CYP21A2, HSD17B11, HSD3B1, HSD3B2, STAR

Pathway: Steroid Hormone Biosynthesis
SIGNOR pathway: SIGNOR-SHB

The sex Hormone Biosynthetic pathway (also called Steroidogenesis) is an enzymatic cascade by which cholesterol is converted to biologically active steroid hormones. The first (rate-limiting) enzymatic step consists in the conversion of cholesterol into pregnenolone by P450 side chain cleavage (CYP11A1). Pregnenolone can subsequently be converted into progesterone by 3-beta-hydroxysteroid dehydrogenase (HSD3B1 and HSD3B2) or into 17-hydroxypregnenolone by 17-alpha-hydroxylase/17,20 lyase (CYP17A1). Then, CYP17A1 can convert progesterone into 17-hydroxyprogesterone, whereas HSD3B1 can convert 17-hydroxypregnenolone into 17-hydroxyprogesterone. In a next step, 17-hydroxypregnenolone and 17-hydroxyprogesterone can be converted by CYP17A1 into dehydroepiandrosterone (DHEA) and androstenedione, respectively. In turn, the activity of different 17beta-HSD enzymes catalyzes the synthesis of androstenediol from DHEA and testosterone from androstenedione. Aromatase converts androstenedione and testosterone into estrone and beta-estradiol, respectively. Considering glucocorticoids, the synthesis of 11-deoxycortisol and 11-deoxycorticosterone from 17-hydroxyprogesterone and progesterone, respectively, are catalyzed by 21-hydroxylase (CYP21A2), followed by the P450C11 (CYP11B1 and CYP11B2) activity leading to the synthesis of cortisol and corticosterone.